BCAR3 (breast cancer anti-estrogen resistance 3)
Signalling relations curated in SPIKE. Organism: Homo sapiens.

- Interacts with: PPP2R1A (Y2H) [PMID 17145710]; PSMD1 (Y2H) [PMID 17145710]; PSMD2 (Y2H) [PMID 17145710]; IARS1 (IP) [PMID 17353931]; PSMA2 (Y2H) [PMID 17145710]; PSMA3 (IP) [PMID 17353931]; RPL23A (Y2H) [PMID 17145710]; RPS29 (Y2H) [PMID 17145710]; ERBB3 [PMID 16273093]; ERBB2 [PMID 16273093]; LMNB1 (Y2H) [PMID 17145710]; ANXA2 (Y2H) [PMID 17145710, 17353931]; EEF1D (Y2H) [PMID 17145710, 17353931]; EGFR (Y2H) [PMID 17145710]; IMPDH2 (Y2H) [PMID 17145710, 17353931]; RUVBL1 (IP) [PMID 17353931]; KHSRP (Y2H) [PMID 17145710]; KIF5B (Y2H) [PMID 17145710, 17353931]; LMNB2 (IP) [PMID 17353931]; RCC1 (Y2H) [PMID 17145710, 17353931]; TRIM28 (Y2H) [PMID 17145710, 17353931]; RTN3 (IP) [PMID 17353931]; CTPS1 (Y2H) [PMID 17145710]; HSP90B3P (IP) [PMID 17353931]; NOSIP (Y2H) [PMID 17145710, 17353931]
- Interacts with: AHCY (Y2H) [PMID 17145710, 17353931]; SET (IP) [PMID 17353931]; PABPC1 (Y2H) [PMID 17145710, 17353931]; SIGLEC7 (IP) [PMID 17353931]; TMED10 (IP) [PMID 17353931]; AICDA (IP) [PMID 17353931]; LRRC59 (Y2H) [PMID 17145710, 17353931]; NASP (Y2H) [PMID 17145710]; PFAS (Y2H) [PMID 17145710, 17353931]; PFKP (Y2H) [PMID 17145710, 17353931]; GSPT1 (Y2H) [PMID 17145710]; HADHA (Y2H) [PMID 17145710]; HADH (IP) [PMID 17353931]; ACTR2 (Y2H) [PMID 17145710]; PCBP1 (Y2H) [PMID 17145710]; TSN (Y2H) [PMID 17145710]; TPM3 (Y2H) [PMID 17145710]; FUS (Y2H) [PMID 17145710, 17353931]; TARS1 (Y2H) [PMID 17145710, 17353931]; VCP (Y2H) [PMID 17145710]; ACLY (Y2H) [PMID 17145710]